Possible Homo sapiens genes, matched automatically to the figure's text: MTOR, PIK3CA, TSC1, FOXO3, NRAS, PRKAG3, MAP2K2, SOS1, NCK1, SART3, FOXO1, TSC2, PIK3R3, MAPK3, PIK3CG, PIK3CD, FOXO4, PRKAG1, STK11, MAP2K1, RICTOR, SOS2, PDE3B, PRKCA, PRKCG, PRKCE, AKT2, RPTOR, RHEB, GRB2, IGF1, AKT3, PIK3CB, CRK, MAPK1, PRKCD, PRKCH, GRB10, PRKAG2, PRKAA1, PIK3R4, DLX4, KRAS, PIK3R5, AKT1, PRKAA2, RAF1, PRKCB, PI3, BAD, HRAS, PDK1, PRKCZ, PRKD3, PRKAR1B, PIK3R6, PRKAR2B, PRKAB2, PRKACA, PRKAR2A, PDK2, PRKAB1, PRKAR1A, PRKCI, PRKCQ, PRKACG, PRKACB

Caption: Fig. 1A Insulin-mediated signaling pathways. A diagrammatic representation of insulin and growth factor receptor mediated signaling with effects on gene transcription, through phosphorylation of the FOXO1, 3a and 4 transcription factors, and mRNA translation, through 4E-PB1, p70 S6 kinase, eIF4B, S6 ribosomal protein, and eIF4G.Fig. 1B Glucagon-mediated signaling pathways. A diagrammatic representation of glucagon mediated signaling through the adenylate cyclase, cAMP, PKA, AMPK pathway with inhibitory effects on mTOR and the transcription factors HNF1alpha and HNF4alpha. The opposing effects of glucagon on insulin-mediated alterations in gene expression may occur through glucagon repression of insulin signaling through mTOR, which is associated with activation of PKA, the phosphorylation of LKB1, and activation of AMPK. Glucagon also represses activation of the phosphorylation of 4E-B P1 and the p70S6 kinase.
Paper: The Role of Intracellular Signaling in Insulin-mediated Regulation of Drug Metabolizing Enzyme Gene and Protein Expression. Sang K. Kim, et al. Pharmacol Ther. ;113(1):88-120. PMC1828071, F1a
Pathway figure: Intracellular Signaling in Insulin-mediated Regulation of Drug Metabolizing Enzyme Gene and Protein Expression
